Pathway: 7,8-dihydroneopterin triphosphate biosynthesis
Organism: Nitrosococcus oceani (strain ATCC 19707 / BCRC 17464 / JCM 30415 / NCIMB 11848 / C-107)

Class: Cofactor biosynthesis

Sub-pathway: 7,8-dihydroneopterin triphosphate from GTP
Step 1 of 1: GTP cyclohydrolase FolE2, gene folE2 (Noc_2039), UniProt Q3J9J7, EC 3.5.4.16
  GTP + H2O = 7,8-dihydroneopterin 3'-triphosphate + formate + H(+) [RHEA:17473]
  Evidence for the pathway: by sequence model
